Organism: Escherichia coli K-12
EC: 3.2.1.86

## Function
Involved in hydrolase activity, hydrolyzing O-glycosyl compounds. Can hydrolyze salicin and arbutin.

## Reactions catalysed
Salicin 6-phosphate + Water => β-D-glucose 1-phosphate + 2-Hydroxybenzyl alcohol

Enzyme or complex:  phospho-b-glucosidase (6-phospho-beta-glucosidase BglB, bglB, UniProt P11988)